methanesulfonate degradation

1 reaction in ModelSEED biochemistry, ordered through shared intermediates.

1. methanesulfonate,NADH:oxygen oxidoreductase (rxn16355): NADH + O2 + H+ + methanesulfonate => H2O + NAD + Formaldehyde + Sulfite. EC 1.14.13.111

Classes: Sulfur Compound Metabolism; Inorganic Nutrient Metabolism; Degradation/Utilization/Assimilation